Delta(9)-tetrahydrocannabinolate + H(+) = Delta(9)-tetrahydrocannabinol + CO2
Rhea reaction RHEA:34139

Left side:
- Delta(9)-tetrahydrocannabinolate [Δ9-tetrahydrocannabinolate]: CHEBI:66963; formula C22H29O4, charge -1; SMILES CCCCCc1cc2c(c(O)c1C(=O)[O-])[C@@H]1C=C(C)CC[C@H]1C(C)(C)O2
- H(+) [hydron]: CHEBI:15378; formula H, charge 1; SMILES [H+]
Right side:
- Delta(9)-tetrahydrocannabinol [Δ9-tetrahydrocannabinol]: CHEBI:66964; formula C21H30O2, charge 0; SMILES CCCCCc1cc(O)c2c(c1)OC(C)(C)[C@@H]1CCC(C)=C[C@@H]21
- CO2 [carbon dioxide]: CHEBI:16526; formula CO2, charge 0; SMILES O=C=O
Reaction SMILES (left to right): [H][C@@]12/C=C(/C)CC[C@@]1([H])C(C)(C)OC1=C2C(O)=C(C(=O)[O-])C(CCCCC)=C1.[H+]>>[H][C@@]12/C=C(/C)CC[C@@]1([H])C(C)(C)OC1=C2C(O)=CC(CCCCC)=C1.O=C=O
Status: approved, chemically balanced.
Cross-references: MetaCyc RXN-7857
Comment: This reaction can occur spontaneously.

Literature: PMID:15190053
